Sco-GEM: Caprolactam degradation
Organism: Streptomyces coelicolor A3(2)
3 reactions and 4 genes.
The model file names no subsystems; reactions are grouped by the subsystem or pathway that their identifiers have in BiGG, VMH, KEGG or MetaCyc, so a group may be only a fragment of its pathway.

reaction | equation | compartment | EC | gene rule | PMID
CYCHEX_2: cyclohexanol dehydrogenase | cyclohexanol + NAD+ → cyclohexanone + H+ + NADH | cytoplasm | 1.1.1.245 | G_SCO7363 | -
CYCHEXMO: cyclohexanone monooxygenase | cyclohexanone + H+ + NADPH + O2 → epsilon-caprolactone + H2O + NADP+ | cytoplasm | 1.14.13.22 | G_SCO0300 or G_SCO3172 | -
6HEXHYD: 6-hexanolide hydrolase | epsilon-caprolactone + H2O → 6-hydroxyhexanoate + H+ | cytoplasm | - | G_SCO3415 | -